Organism: Homo sapiens

Regulation collected from pathway and interaction resources:
Binding partners, no direction known: KLHL12 [HPRD, HuRI, IntAct, SPIKE; PMID 16189514, 25416956]; MAGEA11 [HPRD, SPIKE; PMID 16189514]

Intercellular roles and location: intracellular, plasma membrane

Target: SNX20
Identifier: Q7Z614
Protein name: Sorting nexin-20